Reaction: N-Acetyl-beta-D-mannosaminyl-1 4-N-acetyl-D- glucosaminyldiphosphoundecaprenol + UDP = UDP-N-acetyl-alpha-D-mannosamine + Undecaprenyl diphospho N-acetyl-glucosamine
Not balanced or not checked.

The same reaction in each source database:
- BiGG: UDP C9H11N2O12P2 + N-Acetyl-beta-D-mannosaminyl-1 4-N-acetyl-D- glucosaminyldiphosphoundecaprenol = UDP-N-acetyl-D-mannosamine + Undecaprenyl diphospho N-acetyl-glucosamine

Names: UDP-N-acetyl-D-mannosamine N-acetyl-beta-D-

Source identifiers: BiGG UNDBD
MetaNetX MNXR163224
